MNXR201166: reaction in the MetaNetX namespace

Reaction: (6R,7S)-himachala-9,11-diene + diphosphate = (2Z,6E)-farnesyl diphosphate
Mass and charge balanced.

The same reaction in each source database:
- Rhea 68836: (2Z,6E)-farnesyl diphosphate = (6R,7S)-himachala-9,11-diene + diphosphate
